Biosynthesis of aminochelin, azotochelin, protochelin in Azotobacter vinelandii CA

Organism: Azotobacter vinelandii CA (NCBI taxon 1283330)
Biosynthetic class: NRPS, Type I
Locus: CP005094.1, positions 2108873-2121364
Annotation: completeness unknown, quality questionable.

Compounds
- aminochelin: SMILES NCCCCNC(=O)C1=C(O)C(O)=CC=C1; bioactivity: siderophore; database ids npatlas:NPA033100
- azotochelin: SMILES O=C(NCCCC[C@H](NC(=O)C1=C(O)C(O)=CC=C1)C(=O)O)C1=C(O)C(O)=CC=C1; bioactivity: siderophore; database ids npatlas:NPA032747
- protochelin: SMILES O=C(NCCCCNC(=O)C(CCCCNC(=O)C1=C(O)C(O)=CC=C1)NC(=O)C1=C(O)C(O)=CC=C1)C1=C(O)C(O)=CC=C1; bioactivity: siderophore; database ids npatlas:NPA032789

Genes, in cluster order
- AvCA_21160 (AGK16779.1): Condensation domain protein. predicted role: biosynthetic; domain order Condensation_Starter
- AvCA_21170 (AGK16778.1): esterase
- entA (AvCA_21180, AGK13423.1): 2,3-dihydro-2,3-dihydroxybenzoate dehydrogenase, short-chain dehydrogenase/reductase. predicted role: biosynthetic; domain order PKS_KR
- entF (AvCA_21190, AGK13426.1): enterochelin sythetase component F (Serine-activating enzyme) (Seryl-AMP ligase). predicted role: biosynthetic; domain order Condensation_Starter - AMP-binding - PCP - Thioesterase
- entB (AvCA_21200, AGK13424.1): Isochorismatase (2,3 dihydro-2,3 dihydroxybenzoate synthase). predicted role: biosynthetic, additional; domain order PP-binding
- entE (AvCA_21210, AGK13425.1): enterobactin synthetase component E (2,3-dihydroxybenzoate-AMP ligase). predicted role: biosynthetic, additional; domain order AMP-binding
- csbC (AvCA_21220, AGK13349.1): Isochorismate synthase. predicted role: biosynthetic; domains EntC
- csbX (AvCA_21230, AGK13350.1): catecholate siderophore efflux pump, MFS_1 family. predicted role: transport

References: PMID 26452553, doi:10.1128/aem.03160-15, doi:10.1099/00221287-134-2-453